Important KEGG pathways for DEGs enrichment between treated (linalool-treated group) and control (not linalool-treated) groups
Linalool exhibit antimicrobial ability against Elizabethkingia miricola by disrupting cellular and metabolic functions. Mingwang He, et al. Curr Res Microb Sci. 2025;8(NA). PMC11986607, F6

Important KEGG pathways for DEGs enrichment between treated (linalool-treated group) and control (not linalool-treated) groups. (A) C5-Branched dibasic acid metabolism pathway. (B) Valine, leucine, and isoleucine biosynthesis pathway. Up-regulated genes were indicated by red arrows and down-regulated genes by blue arrows. Square heat maps showed the expression of the relevant DEGs

Automatic matches of the figure's words to Homo sapiens gene names (unchecked): MAX, CD9, CD99, COA1, UBXN11, CLEC12A, GDF15, RMC1
